One carbon pool by folate in Escherichia coli
Subsystem of Kim2021 - Development of a Genome-Scale Metabolic Model and Phenome Analysis of the Probiotic Escherichia coli Strain Nissle 1917 (BioModels BIOMD0000001062), a genome-scale metabolic model of Escherichia coli. It holds 14 reactions and 13 genes.
The model assigns no subsystems; reactions are grouped by the KEGG pathway of their KEGG reaction, so a group may be only a fragment of its pathway.

1. Thymidylate synthase (TMDS), EC 2.1.1.45
   DUMP + 5,10-Methylenetetrahydrofolate → 7,8-Dihydrofolate + DTMP  (cytosol)
   Genes: thyA [ECOLIN_RS15865]

2. Dihydrofolate reductase (DHFR), EC 1.5.1.3
   7,8-Dihydrofolate + H+ + NADPH ⇌ NADP+ + 5,6,7,8-Tetrahydrofolate  (cytosol)
   Genes: folM [ECOLIN_RS08970] or folA [ECOLIN_RS00260]

3. Glycine hydroxymethyltransferase, reversible (GHMT2r), EC 2.1.2.1
   L-Serine + 5,6,7,8-Tetrahydrofolate ⇌ Glycine + H2O + 5,10-Methylenetetrahydrofolate  (cytosol)
   Genes: glyA [ECOLIN_RS14440]

4. Methylenetetrahydrofolate dehydrogenase (NADP) (MTHFD), EC 1.5.1.5
   5,10-Methylenetetrahydrofolate + NADP+ ⇌ 5,10-Methenyltetrahydrofolate + NADPH  (cytosol)
   Genes: folD [ECOLIN_RS03065]

5. Methenyltetrahydrofolate cyclohydrolase (MTHFC), EC 3.5.4.9, 1.5.1.15
   5,10-Methenyltetrahydrofolate + H2O ⇌ 10-Formyltetrahydrofolate + H+  (cytosol)
   Genes: folD [ECOLIN_RS03065]

6. Formyltetrahydrofolate deformylase (FTHFD), EC 3.5.1.10
   10-Formyltetrahydrofolate + H2O → 5,6,7,8-Tetrahydrofolate + Formate + H+  (cytosol)
   Genes: purU [ECOLIN_RS07460]

7. Formate-tetrahydrofolate ligase (FTHFLi), EC 6.3.4.3
   ATP + Formate + 5,6,7,8-Tetrahydrofolate → 10-Formyltetrahydrofolate + ADP + Phosphate  (cytosol)

8. Phosphoribosylglycinamide formyltransferase (GARFT), EC 2.1.2.2
   N1-(5-Phospho-D-ribosyl)glycinamide + 10-Formyltetrahydrofolate ⇌ N2-Formyl-N1-(5-phospho-D-ribosyl)glycinamide + H+ + 5,6,7,8-Tetrahydrofolate  (cytosol)
   Genes: purN [ECOLIN_RS14195]

9. Phosphoribosylaminoimidazolecarboxamide formyltransferase (AICART), EC 2.1.2.3
   10-Formyltetrahydrofolate + 5-Amino-1-(5-Phospho-D-ribosyl)imidazole-4-carboxamide ⇌ 5-Formamido-1-(5-phospho-D-ribosyl)imidazole-4-carboxamide + 5,6,7,8-Tetrahydrofolate  (cytosol)
   Genes: purH [ECOLIN_RS23100]

10. Methionyl-tRNA formyltransferase (FMETTRS), EC 2.1.2.9
   L-Methionyl-tRNA (Met) + 10-Formyltetrahydrofolate → N-Formylmethionyl-tRNA + H+ + 5,6,7,8-Tetrahydrofolate  (cytosol)
   Genes: C_RS19210 [ECOLIN_RS18870]

11. Tetrahydrofolate aminomethyltransferase (THFAT), EC 2.1.2.10
   H2O + 5,10-Methenyltetrahydrofolate → 5-Formyltetrahydrofolate + H+  (cytosol)
   Genes: glyA [ECOLIN_RS14440]

12. Aminomethyltransferase (FOMETRi), EC 2.1.2.10
   5-Formyltetrahydrofolate + H+ → H2O + 5,10-Methenyltetrahydrofolate  (cytosol)
   Genes: fau [ECOLIN_RS16205]

13. 5,10-methylenetetrahydrofolate reductase (NADH) (MTHFR2), EC 1.5.1.20
   2 H+ + 5,10-Methylenetetrahydrofolate + NADH → 5-Methyltetrahydrofolate + NAD+  (cytosol)
   Genes: metF [ECOLIN_RS22760]

14. Methionine synthase (METS), EC 2.1.1.13
   5-Methyltetrahydrofolate + L-Homocysteine → H+ + L-Methionine + 5,6,7,8-Tetrahydrofolate  (cytosol)
   Genes: metH [ECOLIN_RS23160] or metE [ECOLIN_RS21980]

Genes: thyA, purU, glyA, purN, metH, metE, folD, folM, folA, metF, purH, fau, C_RS19210